A drug

Properties
* Component: Hydroxyprogesterone caproate, Estradiol benzoate

Efficacy
* Replenisher (hormone)

Interactions
* Drug interaction

Name of this drug: Hydroxyprogesterone caproate and estradiol benzoate
KEGG drug D04465
Also called: Lutes (TN)

Classification
* Anatomical Therapeutic Chemical (ATC) classification > G GENITO URINARY SYSTEM AND SEX HORMONES > G03 SEX HORMONES AND MODULATORS OF THE GENITAL SYSTEM > G03F PROGESTOGENS AND ESTROGENS IN COMBINATION > G03FA Progestogens and estrogens, fixed combinations > G03FA02 Hydroxyprogesterone and estrogen
* Therapeutic category of drugs in Japan > 2  Agents affecting individual organs > 24  Hormones > 248  Mixed hormone preparations > 2482  Estrogens and progestins

Comment
* Therapeutic category: 2482
* ATC code: G03FA02
* Product: D04465<JP>

Cross-references
* PubChem: 17398118
